Pathway: phosphatidylglycerol biosynthesis
Organism: Rickettsia prowazekii (strain Madrid E)

Class: Phospholipid metabolism

Sub-pathway: phosphatidylglycerol from CDP-diacylglycerol
Step 1 of 2: CDP-diacylglycerol--glycerol-3-phosphate 3-phosphatidyltransferase, gene pgsA (RP049), UniProt Q9ZE96, EC 2.7.8.5
  a CDP-1,2-diacyl-sn-glycerol + sn-glycerol 3-phosphate = a 1,2-diacyl-sn-glycero-3-phospho-(1'-sn-glycero-3'-phosphate) + CMP + H(+) [RHEA:12593]
  Location: Cell membrane; Multi-pass membrane protein
